MNXR202548: reaction in the MetaNetX namespace

Reaction: 2-methylcyclohexanone + H(+) + NH4(+) + NADPH = (1S)-2-methyl-cyclohexylamine + NADP(+) + H2O
Mass and charge balanced.
Compounds:
- 2-methylcyclohexanone (MNXM116900; chebi:195390), C7H12O, charge 0, SMILES CC1CCCCC1=O
- H(+) (MNXM1; mnx:PROTON), H, charge 1, SMILES [H+]
- NH4(+) (MNXM729302; chebi:28938), H4N, charge 1, SMILES [H][N+]([H])([H])[H]
- NADPH (MNXM738702; chebi:57783), C21H26N7O17P3, charge -4, SMILES NC(=O)C1=CN([C@@H]2O[C@H](COP(=O)([O-])OP(=O)([O-])OC[C@H]3O[C@@H](N4C=NC5=C4N=CN=C5N)[C@H](OP(=O)([O-])[O-])[C@@H]3O)[C@@H](O)[C@H]2O)C=CC1
- (1S)-2-methyl-cyclohexylamine (MNXM1379522; chebi:195387), C7H16N, charge 1, SMILES CC1CCCC[C@@H]1[NH3+]
- NADP(+) (MNXM5; chebi:58349), C21H25N7O17P3, charge -3, SMILES NC(=O)C1=CC=C[N+]([C@@H]2O[C@H](COP(=O)([O-])OP(=O)([O-])OC[C@H]3O[C@@H](N4C=NC5=C4N=CN=C5N)[C@H](OP(=O)([O-])[O-])[C@@H]3O)[C@@H](O)[C@H]2O)=C1
- H2O (WATER; mnx:WATER), H2O, charge 0, SMILES [H]O[H]

The same reaction in each source database:
- Rhea 76907: (1S)-2-methyl-cyclohexylamine + NADP(+) + H2O = 2-methylcyclohexanone + NH4(+) + NADPH + H(+)
